Albuterol
Cavia porcellus, Comparative Toxicogenomics Database, MeSH D000420

Interactions in context:
- Albuterol promotes the reaction [Physostigmine results in increased secretion of ACHE protein] (PMID 17158603)
- Albuterol promotes the reaction [Paraoxon results in increased secretion of TAC1 protein] (PMID 17158603)
